Relations of Homo sapiens HSD17B6 in HumanCyc, through Pathway Commons
Pathway Commons derived these pairs by rule from the database's reactions. Any PMIDs belong to those reactions, and may not test the pair.

HSD17B6 catalyses a step that follows the step catalysed by CES1 [PMID 9490062]; CES2; CES4A; CES5A; LIPC; PNLIP [PMID 10769148]; RBP4 [PMID 2444024]; RETSAT.
HSD17B6 catalyses a step that precedes the step catalysed by CYP19A1 [PMID 4370479]; CYP2A6.
HSD17B6 controls consumption of all-trans-retinol; testosterone.
HSD17B6 controls production of all-trans-retinal; androst-4-ene-3,17-dione.